PTPRE (Homo sapiens): relations recorded in Comparative Toxicogenomics Database
Pathway Commons computed the links between genes from records about chemicals. Many just mean that two genes share a chemical or a treatment in the cited papers.

PTPRE changes the state of STAT3 [PMID 26911335].
PTPRE has its expression controlled by ESR1 [PMID 19059307]; NOG [PMID 27188386]; TGFB1 [PMID 30165855].
PTPRE is affected by (-)-epigallocatechin 3-gallate [PMID 22079256]; 17beta-estradiol [PMID 19619570, 30165855, 31614463]; 2,3,7,8-tetrachlorodibenzodioxine [PMID 19619570, 19770486, 20106945, 26159488, 33387578, 34747641]; 2-palmitoylglycerol [PMID 37199045]; 8-Br-cAMP [PMID 22079614]; Arsenic [PMID 25304211, 32525701]; Arsenic Trioxide [PMID 22521957]; CGP 52608 [PMID 28238834]; Delta(9)-tetrahydrocannabinol [PMID 18163980]; Lactic Acid [PMID 30851411]; Resveratrol [PMID 26911335]; Rosiglitazone [PMID 25572481]; aflatoxin B1 [PMID 21641981, 30157460]; all-trans-retinoic acid [PMID 16604517, 21934132, 23724009, 33167477]; benzene [PMID 15929907]; benzo[a]pyrene [PMID 20106945, 22228805, 27901495, 30157460, 32234424]; benzo[e]pyrene [PMID 30157460]; bisphenol A [PMID 31601247]; butan-1-ol [PMID 29432896]; calcitriol [PMID 16002434]; chromium(6+) [PMID 30690063]; cisplatin [PMID 21151649, 27392435]; cyclosporin A [PMID 27989131]; diuron [PMID 35967413]; dorsomorphin [PMID 27188386].
PTPRE is affected by endosulfan [PMID 26159488]; ethyl methanesulfonate [PMID 23649840]; formaldehyde [PMID 20655997, 23649840]; fulvestrant [PMID 31601247]; isobutanol [PMID 29432896]; ivermectin [PMID 32959892]; methapyrilene [PMID 30157460]; methylmercury chloride [PMID 28001369]; nickel atom [PMID 24768652, 25583101]; ozone [PMID 35430440]; phenylmercury acetate [PMID 26272509, 27188386]; potassium chromate [PMID 22079256, 22714537]; raloxifene hydrochloride [PMID 14699072, 19059307]; sodium arsenite [PMID 28589171]; sunitinib [PMID 31533062]; tamoxifen [PMID 14699072, 19059307]; temozolomide [PMID 31758290]; theophylline [PMID 18951874]; trichostatin A [PMID 24935251, 26272509, 27188386]; valproic acid [PMID 23179753, 24383497, 24935251, 26272509, 27188386, 28001369]; vanadyl sulfate [PMID 16330358].
PTPRE is in a complex with RORA.